Relations of Homo sapiens FAM207BP in Comparative Toxicogenomics Database, through Pathway Commons

FAM207BP is affected by temozolomide [PMID 31758290].